Pathway figure: Network visualization of pathways enriched with genes influencing non-platinum-based treatment response in oral cancer.Hexagon shapes are genes
Paper: Identification of Targetable Pathways in Oral Cancer Patients via Random Forest and Chemical Informatics. John Schomberg. Cancer Inform. 2019;18:1176935119889911. PMC6883365, F2
Automatic matches of the figure's words to Homo sapiens gene names (unchecked): GNAI2, WIF1, GNG2, PPIC, RGS9, PLCG2, CALM1, CCNE1, ARL2, FYN, GNAZ, GNGT1, TP53, CPT1A, TRRAP, GNG4, FBXW9, ASH2L, SRC, RGS11, GNB4, XRN2, GNG12, CCNE2, GNG7, GNB2, GNG11, KRAS, LONP2, SNX3, USP11, LYN, RAF1, KIFC3, GNAT2, GNG3, PPARD, SYK, HADH, PAK1, TCP1, PYGO1, HDAC3, GNG13, PORCN, HRAS, PAK2, MEN1, ACADL, GNG10, TBCC, TBCB, WNT4, TERT, VPS35, LEO1, WNT3, PFDN2, VPS29, VBP1, SOX1, WNT2, SOX7, TUBB, MED17, MED19, MED23, MED22, MED10, TLE2, RYK, PSME4, APC, CTBP2, CUL1, TLE4, PSMD3, EP300, PSMA3, RSPO3, CCNO, PPARA, CREBBP, FZD1, PSMD9, PSMD14, FZD2, RORA, DKK2, TLE1, PSMB8, GSK3B, FZD4, PSMC2, MTF1, FZD5, DVL3, PSMA1, UBB, NFYC, AHR, LGR4, KLHL12, SOX2, SRY, ARNT, SIN3B, CUL3, PSMD7, SFRP2, AKT2, RSPO1, TNKS, PPARG, TAB2, NFKBIA, PSMD2, NPAS2, PSMB9, UBC, XPO1, ARNT2, TAB3, IKBKG, TEAD2, KREMEN2, SOX3, NFYB, TEAD1, NRF1, PDPK1, DCAF7, GAPDHS, NFATC2, TMED5, TBCD, ACTB, TCF7, CDC7, LEF1, HADHB, PYGO2, NHS, KMT2C, PSMB7, VPS26A, SOX13, DKK1, RNF43, PSMB2, HELZ2, IKBKB, LRP6, ACOT12, CARD11

Caption: Network visualization of pathways enriched with genes influencing non-platinum-based treatment response in oral cancer.Hexagon shapes are genes. Dark red genes are of greater influence based on random forest analysis results (within top 5% of influential genes), white genes do not fall within the criteria of being in the top 5% of influential genes. All 4 common pathways enriched in patients receiving platinum and non-platinum therapy (described in ) were merged into one pathway using Cytoscape. Genes were clustered according to the Reactome Pathway Plugin available via Cytoscape. Loss of ring structure is indicative of differences in influence of genes between patients receiving platinum and non-platinum therapies.
